Pathway figure: Pathway detail for the IPN: Mucus Hypersecretion model.Notes: The Mucus Hypersecretion model contains signaling detail from four main pathways known to induce airway MUC5AC production
Paper: A Modular Cell-Type Focused Inflammatory Process Network Model for Non-Diseased Pulmonary Tissue. Jurjen W. Westra, et al. Bioinform Biol Insights. 2013;7:167-192. PMC3700945, F5
Text mining of the figure suggests these Homo sapiens genes: IL13, SP1, TNF
Text mining of the figure suggests these Mus musculus genes: Il13, Sp1, Tnf

Caption: Pathway detail for the IPN: Mucus Hypersecretion model.Notes: The Mucus Hypersecretion model contains signaling detail from four main pathways known to induce airway MUC5AC production. The TNF pathway (purple) includes the TNFR ligands TNF and TNFRSF1A and culminates in the transcriptional activation of NFkB. The IL13 pathway (red), describes the molecular events leading to epithelial cell differentiation into mucin-producing goblet cells through the cytokine IL13 and the transcription factor, SPDEF. The SP-1 pathway (green) describes the routes leading to transcriptional activation of MUC5AC by the transcription factor SP-1, and includes the upstream signaling kinases, PKA, PKC and MAPK14. The AP-1 pathway (blue) includes the primary pathways that activate MUC5AC expression via EGFR activation and the signaling intermediate, reactive oxygen species (ROS).
